Target: MTMR11
Organism: Homo sapiens
Identifier: A4FU01
Protein name: Myotubularin-related protein 11

Regulation collected from pathway and interaction resources:
1. Binding partners, no direction known: SMAD9 [HPRD, SPIKE; PMID 15231748]

Intercellular roles and location: intracellular